Pathway figure: Schematic illustration the role of ES-EVs on MSCs
Paper: Embryonic stem cell-derived extracellular vesicles enhance the therapeutic effect of mesenchymal stem cells. Yan Zhang, et al. Theranostics. 2019;9(23):6976-6990. PMC6815953, F8
Text mining of the figure suggests these Homo sapiens genes: IGF1, IGF1R, PIK3CA, PIK3CB, PIK3CD, PIK3CG, PIK3R3, PIK3R4, PIK3R5, PIK3R6, PIK3R1, PIK3R2, AKT1, AKT2, AKT3

Caption: Schematic illustration the role of ES-EVs on MSCs. The ES-EVs transfer the IGF1, a secreted factor derived from ES cells, to senescent MSCs and activate the IGF1R/AKT signaling pathway of MSCs. Then mediating ES-EVs enhances the therapeutic effect of MSCs by improving cellular proliferation, increasing stemness, suppressing the senescence phenotypes, decreasing SA-β-gal activity, and reducing DNA damage.
